Curated chemical-gene interactions, Comparative Toxicogenomics Database (part 15 of 20)
Organism: Mus musculus

- [Air Pollutants results in increased abundance of [Ozone co-treated with the compound]] which results in decreased expression of PRKD1 mRNA (PMID 34911549)
- [Air Pollutants results in increased abundance of [Ozone co-treated with the compound]] which results in decreased expression of PRKD2 mRNA (PMID 34911549)
- [Air Pollutants results in increased abundance of [Ozone co-treated with the compound]] which results in decreased expression of PRKG1 mRNA (PMID 34911549)
- [Air Pollutants results in increased abundance of [Ozone co-treated with the compound]] which results in increased expression of PRMT7 mRNA (PMID 34911549)
- [Air Pollutants results in increased abundance of [Ozone co-treated with the compound]] which results in decreased expression of PRMT8 mRNA (PMID 34911549)
- [Air Pollutants results in increased abundance of [Ozone co-treated with the compound]] which results in increased expression of PRMT9 mRNA (PMID 34911549)
- [Air Pollutants results in increased abundance of the compound] which results in increased expression of PRMT9 mRNA (PMID 34911549)
- [Air Pollutants results in increased abundance of [Ozone co-treated with the compound]] which results in decreased expression of PROCA1 mRNA (PMID 34911549)
- [Air Pollutants results in increased abundance of [Ozone co-treated with the compound]] which results in increased expression of PRORP mRNA (PMID 34911549)
- [Air Pollutants results in increased abundance of [Ozone co-treated with the compound]] which results in increased expression of PROZ mRNA (PMID 34911549)
- [Air Pollutants results in increased abundance of [Ozone co-treated with the compound]] which results in decreased expression of PRPF39 mRNA (PMID 34911549)
- [Air Pollutants results in increased abundance of [Ozone co-treated with the compound]] which results in increased expression of PRR11 mRNA (PMID 34911549)
- [Air Pollutants results in increased abundance of [Ozone co-treated with the compound]] which results in decreased expression of PRR5 mRNA (PMID 34911549)
- [Air Pollutants results in increased abundance of [Ozone co-treated with the compound]] which results in decreased expression of PRR5L mRNA (PMID 34911549)
- [Air Pollutants results in increased abundance of the compound] which results in decreased expression of PRRC2A mRNA (PMID 34911549)
- [Air Pollutants results in increased abundance of [Ozone co-treated with the compound]] which results in decreased expression of PRRG1 mRNA (PMID 34911549)
- [Air Pollutants results in increased abundance of [Ozone co-treated with the compound]] which affects the expression of PRRT4 mRNA (PMID 34911549)
- [Air Pollutants results in increased abundance of [Ozone co-treated with the compound]] which results in decreased expression of PRSS12 mRNA (PMID 34911549)
- [Air Pollutants results in increased abundance of [Ozone co-treated with the compound]] which results in increased expression of PRSS22 mRNA (PMID 34911549)
- [Air Pollutants results in increased abundance of [Ozone co-treated with the compound]] which results in decreased expression of PRSS23 mRNA (PMID 34911549)
- [Air Pollutants results in increased abundance of [Ozone co-treated with the compound]] which results in increased expression of PRUNE2 mRNA (PMID 34911549)
- [Air Pollutants results in increased abundance of [Ozone co-treated with the compound]] which results in decreased expression of PRX mRNA (PMID 34911549)
- [Air Pollutants results in increased abundance of [Ozone co-treated with the compound]] which results in increased expression of PSAPL1 mRNA (PMID 34911549)
- [Air Pollutants results in increased abundance of [Ozone co-treated with the compound]] which results in increased expression of PSAT1 mRNA (PMID 34911549)
- [the compound results in increased abundance of Particulate Matter] which results in decreased expression of PSAT1 mRNA (PMID 37981204)
- [Air Pollutants results in increased abundance of [Ozone co-treated with the compound]] which results in increased expression of PSCA mRNA (PMID 34911549)
- [Air Pollutants results in increased abundance of [Ozone co-treated with the compound]] which results in decreased expression of PSG16 mRNA (PMID 34911549)
- [Air Pollutants results in increased abundance of [Ozone co-treated with the compound]] which results in increased expression of PSIP1 mRNA (PMID 34911549)
- [Air Pollutants results in increased abundance of [Ozone co-treated with the compound]] which results in increased expression of PSMB6 mRNA (PMID 34911549)
- [Air Pollutants results in increased abundance of [Ozone co-treated with the compound]] which results in decreased expression of PSMB8 mRNA (PMID 34911549)
- [Air Pollutants results in increased abundance of [Ozone co-treated with the compound]] which results in increased expression of PSMC3IP mRNA (PMID 34911549)
- [Air Pollutants results in increased abundance of [Ozone co-treated with the compound]] which results in increased expression of PSMD8 mRNA (PMID 34911549)
- [Air Pollutants results in increased abundance of the compound] which results in increased expression of PSME3 mRNA (PMID 34911549)
- [Air Pollutants results in increased abundance of [Ozone co-treated with the compound]] which results in increased expression of PSMG1 mRNA (PMID 34911549)
- [Air Pollutants results in increased abundance of [Ozone co-treated with the compound]] which results in increased expression of PSMG2 mRNA (PMID 34911549)
- [Air Pollutants results in increased abundance of [Ozone co-treated with the compound]] which results in increased expression of PSMG3 mRNA (PMID 34911549)
- [Air Pollutants results in increased abundance of [Ozone co-treated with the compound]] which results in increased expression of PSRC1 mRNA (PMID 34911549)
- [Air Pollutants results in increased abundance of the compound] which results in increased expression of PSTPIP1 mRNA (PMID 34911549)
- [Air Pollutants results in increased abundance of [Ozone co-treated with the compound]] which results in increased expression of PSTPIP2 mRNA (PMID 34911549)
- [Air Pollutants results in increased abundance of the compound] which results in increased expression of PSTPIP2 mRNA (PMID 34911549)
- [Air Pollutants results in increased abundance of [Ozone co-treated with the compound]] which results in decreased expression of PTAFR mRNA (PMID 34911549)
- [Air Pollutants results in increased abundance of [Ozone co-treated with the compound]] which results in increased expression of PTCHD3 mRNA (PMID 34911549)
- [Air Pollutants results in increased abundance of [Ozone co-treated with the compound]] which results in decreased expression of PTGER3 mRNA (PMID 34911549)
- [Air Pollutants results in increased abundance of [Ozone co-treated with the compound]] which results in increased expression of PTGES mRNA (PMID 34911549)
- [Air Pollutants results in increased abundance of [Ozone co-treated with the compound]] which results in decreased expression of PTGFR mRNA (PMID 34911549)
- [Air Pollutants results in increased abundance of [Ozone co-treated with the compound]] which results in decreased expression of PTGIS mRNA (PMID 34911549)
- [Air Pollutants results in increased abundance of [Ozone co-treated with the compound]] which results in increased expression of PTGR1 mRNA (PMID 34911549)
- [Air Pollutants results in increased abundance of [Ozone co-treated with the compound]] which results in increased expression of PTGS1 mRNA (PMID 34911549)
- [the compound results in increased abundance of Particulate Matter] which results in decreased expression of PTN mRNA (PMID 37981204)
- [Air Pollutants results in increased abundance of [Ozone co-treated with the compound]] which results in decreased expression of PTP4A3 mRNA (PMID 34911549)
- [Air Pollutants results in increased abundance of [Ozone co-treated with the compound]] which results in decreased expression of PTPN22 mRNA (PMID 34911549)
- [Air Pollutants results in increased abundance of [Ozone co-treated with the compound]] which results in decreased expression of PTPRB mRNA (PMID 34911549)
- [Air Pollutants results in increased abundance of [Ozone co-treated with the compound]] which results in decreased expression of PTPRC mRNA (PMID 34911549)
- [Air Pollutants results in increased abundance of [Ozone co-treated with the compound]] which results in decreased expression of PTPRCAP mRNA (PMID 34911549)
- [Air Pollutants results in increased abundance of [Ozone co-treated with the compound]] which results in decreased expression of PTPRD mRNA (PMID 34911549)
- [Air Pollutants results in increased abundance of [Ozone co-treated with the compound]] which results in decreased expression of PTPRK mRNA (PMID 34911549)
- [Air Pollutants results in increased abundance of [Ozone co-treated with the compound]] which results in decreased expression of PTPRS mRNA (PMID 34911549)
- [Air Pollutants results in increased abundance of [Ozone co-treated with the compound]] which results in increased expression of PTRH1 mRNA (PMID 34911549)
- [Air Pollutants results in increased abundance of [Ozone co-treated with the compound]] which results in increased expression of PTRH2 mRNA (PMID 34911549)
- [Air Pollutants results in increased abundance of [Ozone co-treated with the compound]] which results in increased expression of PUS7 mRNA (PMID 34911549)
- [Air Pollutants results in increased abundance of [Ozone co-treated with the compound]] which results in decreased expression of PXDC1 mRNA (PMID 34911549)
- [Air Pollutants results in increased abundance of [Ozone co-treated with the compound]] which results in increased expression of PYGL mRNA (PMID 34911549)
- [Air Pollutants results in increased abundance of the compound] which results in increased expression of PYGL mRNA (PMID 34911549)
- [Air Pollutants results in increased abundance of [Ozone co-treated with the compound]] which results in decreased expression of PYGO1 mRNA (PMID 34911549)
- [Air Pollutants results in increased abundance of the compound] which results in increased expression of QKI mRNA (PMID 34911549)
- [Air Pollutants results in increased abundance of [Ozone co-treated with the compound]] which results in increased expression of QSOX1 mRNA (PMID 34911549)
- [Air Pollutants results in increased abundance of [Ozone co-treated with the compound]] which results in increased expression of R3HDML mRNA (PMID 34911549)
- [Air Pollutants results in increased abundance of [Ozone co-treated with the compound]] which results in decreased expression of RAB11FIP4 mRNA (PMID 34911549)
- [Air Pollutants results in increased abundance of [Ozone co-treated with the compound]] which results in increased expression of RAB13 mRNA (PMID 34911549)
- [Air Pollutants results in increased abundance of [Ozone co-treated with the compound]] which results in increased expression of RAB15 mRNA (PMID 34911549)
- [Air Pollutants results in increased abundance of [Ozone co-treated with the compound]] which results in increased expression of RAB20 mRNA (PMID 34911549)
- [Air Pollutants results in increased abundance of [Ozone co-treated with the compound]] which results in increased expression of RAB25 mRNA (PMID 34911549)
- [Air Pollutants results in increased abundance of [Ozone co-treated with the compound]] which results in decreased expression of RAB2B mRNA (PMID 34911549)
- [Air Pollutants results in increased abundance of [Ozone co-treated with the compound]] which results in decreased expression of RAB31 mRNA (PMID 34911549)
- [Air Pollutants results in increased abundance of [Ozone co-treated with the compound]] which results in increased expression of RAB32 mRNA (PMID 34911549)
- [Air Pollutants results in increased abundance of the compound] which results in increased expression of RAB32 mRNA (PMID 34911549)
- [Air Pollutants results in increased abundance of [Ozone co-treated with the compound]] which results in decreased expression of RAB3A mRNA (PMID 34911549)
- [Air Pollutants results in increased abundance of [Ozone co-treated with the compound]] which results in increased expression of RAB3C mRNA (PMID 34911549)
- [Air Pollutants results in increased abundance of [Ozone co-treated with the compound]] which results in decreased expression of RAB6B mRNA (PMID 34911549)
- [Air Pollutants results in increased abundance of the compound] which results in increased expression of RAB8B mRNA (PMID 34911549)
- [Air Pollutants results in increased abundance of the compound] which results in increased expression of RABGAP1 mRNA (PMID 34911549)
- [Air Pollutants results in increased abundance of [Ozone co-treated with the compound]] which results in decreased expression of RAC2 mRNA (PMID 34911549)
- [Air Pollutants results in increased abundance of the compound] which results in increased expression of RAC2 mRNA (PMID 34911549)
- [Air Pollutants results in increased abundance of [Ozone co-treated with the compound]] which results in decreased expression of RAC3 mRNA (PMID 34911549)
- [Air Pollutants results in increased abundance of [Ozone co-treated with the compound]] which results in increased expression of RACGAP1 mRNA (PMID 34911549)
- [Air Pollutants results in increased abundance of [Ozone co-treated with the compound]] which results in increased expression of RAD18 mRNA (PMID 34911549)
- [Air Pollutants results in increased abundance of the compound] which results in increased expression of RAD50 mRNA (PMID 34911549)
- [Air Pollutants results in increased abundance of [Ozone co-treated with the compound]] which results in increased expression of RAD51 mRNA (PMID 34911549)
- [Air Pollutants results in increased abundance of [Ozone co-treated with the compound]] which results in increased expression of RAD51AP1 mRNA (PMID 34911549)
- [Air Pollutants results in increased abundance of [Ozone co-treated with the compound]] which results in increased expression of RAD51B mRNA (PMID 34911549)
- [Air Pollutants results in increased abundance of [Ozone co-treated with the compound]] which results in increased expression of RAD51C mRNA (PMID 34911549)
- [Air Pollutants results in increased abundance of [Ozone co-treated with the compound]] which results in increased expression of RAD54B mRNA (PMID 34911549)
- [Air Pollutants results in increased abundance of [Ozone co-treated with the compound]] which results in increased expression of RAD54L mRNA (PMID 34911549)
- [Air Pollutants results in increased abundance of [Ozone co-treated with the compound]] which results in decreased expression of RAI2 mRNA (PMID 34911549)
- [Air Pollutants results in increased abundance of [Ozone co-treated with the compound]] which results in decreased expression of RAMP2 mRNA (PMID 34911549)
- [Air Pollutants results in increased abundance of [Ozone co-treated with the compound]] which results in increased expression of RAN mRNA (PMID 34911549)
- [Air Pollutants results in increased abundance of [Ozone co-treated with the compound]] which results in increased expression of RANBP1 mRNA (PMID 34911549)
- [Air Pollutants results in increased abundance of [Ozone co-treated with the compound]] which results in increased expression of RANBP17 mRNA (PMID 34911549)
- [the compound results in increased abundance of Particulate Matter] which results in decreased expression of RANBP3L mRNA (PMID 37981204)
- [Air Pollutants results in increased abundance of [Ozone co-treated with the compound]] which results in increased expression of RANGAP1 mRNA (PMID 34911549)
- [Air Pollutants results in increased abundance of [Ozone co-treated with the compound]] which results in increased expression of RANGRF mRNA (PMID 34911549)
- [Air Pollutants results in increased abundance of [Ozone co-treated with the compound]] which results in increased expression of RAP2B mRNA (PMID 34911549)
- [Air Pollutants results in increased abundance of [Ozone co-treated with the compound]] which results in decreased expression of RAPGEF1 mRNA (PMID 34911549)
- [Air Pollutants results in increased abundance of [Ozone co-treated with the compound]] which results in decreased expression of RAPGEF3 mRNA (PMID 34911549)
- [Air Pollutants results in increased abundance of [Ozone co-treated with the compound]] which results in decreased expression of RAPGEF4 mRNA (PMID 34911549)
- [Air Pollutants results in increased abundance of [Ozone co-treated with the compound]] which results in decreased expression of RAPGEF5 mRNA (PMID 34911549)
- [Air Pollutants results in increased abundance of the compound] which results in increased expression of RAPGEF6 mRNA (PMID 34911549)
- [Air Pollutants results in increased abundance of [Ozone co-treated with the compound]] which results in decreased expression of RASA3 mRNA (PMID 34911549)
- [Air Pollutants results in increased abundance of [Ozone co-treated with the compound]] which results in decreased expression of RASA4 mRNA (PMID 34911549)
- [Air Pollutants results in increased abundance of [Ozone co-treated with the compound]] which results in decreased expression of RASAL2 mRNA (PMID 34911549)
- [Air Pollutants results in increased abundance of [Ozone co-treated with the compound]] which results in decreased expression of RASGEF1A mRNA (PMID 34911549)
- [Air Pollutants results in increased abundance of [Ozone co-treated with the compound]] which results in increased expression of RASGRF1 mRNA (PMID 34911549)
- [Air Pollutants results in increased abundance of [Ozone co-treated with the compound]] which results in decreased expression of RASGRF2 mRNA (PMID 34911549)
- [Air Pollutants results in increased abundance of [Ozone co-treated with the compound]] which results in decreased expression of RASGRP1 mRNA (PMID 34911549)
- [Air Pollutants results in increased abundance of [Ozone co-treated with the compound]] which results in decreased expression of RASGRP2 mRNA (PMID 34911549)
- [Air Pollutants results in increased abundance of [Ozone co-treated with the compound]] which results in decreased expression of RASGRP3 mRNA (PMID 34911549)
- [Air Pollutants results in increased abundance of the compound] which results in increased expression of RASGRP4 mRNA (PMID 34911549)
- [Air Pollutants results in increased abundance of [Ozone co-treated with the compound]] which results in decreased expression of RASIP1 mRNA (PMID 34911549)
- [Air Pollutants results in increased abundance of the compound] which results in decreased expression of RASIP1 mRNA (PMID 34911549)
- [Air Pollutants results in increased abundance of [Ozone co-treated with the compound]] which results in increased expression of RASL10B mRNA (PMID 34911549)
- [Air Pollutants results in increased abundance of [Ozone co-treated with the compound]] which results in increased expression of RASL11A mRNA (PMID 34911549)
- [Air Pollutants results in increased abundance of [Ozone co-treated with the compound]] which results in decreased expression of RASSF4 mRNA (PMID 34911549)
- [Air Pollutants results in increased abundance of the compound] which results in increased expression of RASSF4 mRNA (PMID 34911549)
- [Air Pollutants results in increased abundance of [Ozone co-treated with the compound]] which results in decreased expression of RASSF5 mRNA (PMID 34911549)
- [Air Pollutants results in increased abundance of the compound] which results in increased expression of RASSF5 mRNA (PMID 34911549)
- [Air Pollutants results in increased abundance of [Ozone co-treated with the compound]] which results in decreased expression of RAVER2 mRNA (PMID 34911549)
- [Air Pollutants results in increased abundance of the compound] which results in increased expression of RB1 mRNA (PMID 34911549)
- [Air Pollutants results in increased abundance of [Ozone co-treated with the compound]] which results in increased expression of RBBP7 mRNA (PMID 34911549)
- [the compound results in increased abundance of Particulate Matter] which results in increased expression of RBFOX1 mRNA (PMID 37981204)
- [Air Pollutants results in increased abundance of [Ozone co-treated with the compound]] which results in decreased expression of RBFOX3 mRNA (PMID 34911549)
- [Air Pollutants results in increased abundance of [Ozone co-treated with the compound]] which results in increased expression of RBL1 mRNA (PMID 34911549)
- [Air Pollutants results in increased abundance of the compound] which results in increased expression of RBL2 mRNA (PMID 34911549)
- [Air Pollutants results in increased abundance of [Ozone co-treated with the compound]] which results in decreased expression of RBM12B1 mRNA (PMID 34911549)
- [Air Pollutants results in increased abundance of [Ozone co-treated with the compound]] which results in increased expression of RBM3 mRNA (PMID 34911549)
- [Air Pollutants results in increased abundance of [Ozone co-treated with the compound]] which results in increased expression of RBM44 mRNA (PMID 34911549)
- [Air Pollutants results in increased abundance of [Ozone co-treated with the compound]] which results in increased expression of RBM47 mRNA (PMID 34911549)
- [Air Pollutants results in increased abundance of [Ozone co-treated with the compound]] which results in increased expression of RCC1 mRNA (PMID 34911549)
- [Air Pollutants results in increased abundance of the compound] which results in decreased expression of RCC1L mRNA (PMID 34911549)
- [Air Pollutants results in increased abundance of [Ozone co-treated with the compound]] which results in decreased expression of RCN1 mRNA (PMID 34911549)
- [Air Pollutants results in increased abundance of [Ozone co-treated with the compound]] which results in decreased expression of RCSD1 mRNA (PMID 34911549)
- [Air Pollutants results in increased abundance of the compound] which results in increased expression of RDH12 mRNA (PMID 34911549)
- [Air Pollutants results in increased abundance of [Ozone co-treated with the compound]] which results in decreased expression of RECK mRNA (PMID 34911549)
- [Air Pollutants results in increased abundance of [Ozone co-treated with the compound]] which results in increased expression of RECQL4 mRNA (PMID 34911549)
- [Air Pollutants results in increased abundance of [Ozone co-treated with the compound]] which results in increased expression of REEP2 mRNA (PMID 34911549)
- [Air Pollutants results in increased abundance of [Ozone co-treated with the compound]] which results in increased expression of REEP4 mRNA (PMID 34911549)
- [Air Pollutants results in increased abundance of [Ozone co-treated with the compound]] which results in increased expression of REG3G mRNA (PMID 34911549)
- [Air Pollutants results in increased abundance of [Ozone co-treated with the compound]] which results in decreased expression of REL mRNA (PMID 34911549)
- Y 27632 inhibits the reaction [the compound results in increased phosphorylation of RELA protein] (PMID 33792148)
- [Air Pollutants results in increased abundance of [Ozone co-treated with the compound]] which results in decreased expression of RELN mRNA (PMID 34911549)
- [Air Pollutants results in increased abundance of [Ozone co-treated with the compound]] which results in decreased expression of REM1 mRNA (PMID 34911549)
- [Air Pollutants results in increased abundance of [Ozone co-treated with the compound]] which results in decreased expression of RERG mRNA (PMID 34911549)
- [Air Pollutants results in increased abundance of [Ozone co-treated with the compound]] which results in increased expression of RETNLA mRNA (PMID 34911549)
- [Air Pollutants results in increased abundance of the compound] which results in increased expression of RETNLG mRNA (PMID 34911549)
- [Air Pollutants results in increased abundance of [Ozone co-treated with the compound]] which results in decreased expression of REXO1 mRNA (PMID 34911549)
- [Air Pollutants results in increased abundance of [Ozone co-treated with the compound]] which results in increased expression of REXO2 mRNA (PMID 34911549)
- [Air Pollutants results in increased abundance of [Ozone co-treated with the compound]] which results in increased expression of RFC1 mRNA (PMID 34911549)
- [Air Pollutants results in increased abundance of the compound] which results in increased expression of RFC1 mRNA (PMID 34911549)
- [Air Pollutants results in increased abundance of [Ozone co-treated with the compound]] which results in increased expression of RFC3 mRNA (PMID 34911549)
- [Air Pollutants results in increased abundance of [Ozone co-treated with the compound]] which results in increased expression of RFC4 mRNA (PMID 34911549)
- [Air Pollutants results in increased abundance of [Ozone co-treated with the compound]] which results in increased expression of RFC5 mRNA (PMID 34911549)
- [Air Pollutants results in increased abundance of [Ozone co-treated with the compound]] which results in decreased expression of RFTN1 mRNA (PMID 34911549)
- [Air Pollutants results in increased abundance of [Ozone co-treated with the compound]] which results in decreased expression of RFTN2 mRNA (PMID 34911549)
- [Air Pollutants results in increased abundance of [Ozone co-treated with the compound]] which affects the expression of RGCC mRNA (PMID 34911549)
- [Air Pollutants results in increased abundance of [Ozone co-treated with the compound]] which results in decreased expression of RGL1 mRNA (PMID 34911549)
- [Air Pollutants results in increased abundance of [Ozone co-treated with the compound]] which results in decreased expression of RGL2 mRNA (PMID 34911549)
- [Air Pollutants results in increased abundance of [Ozone co-treated with the compound]] which results in decreased expression of RGP1 mRNA (PMID 34911549)
- [Air Pollutants results in increased abundance of [Ozone co-treated with the compound]] which results in decreased expression of RGS12 mRNA (PMID 34911549)
- [Air Pollutants results in increased abundance of [Ozone co-treated with the compound]] which results in decreased expression of RGS14 mRNA (PMID 34911549)
- [Air Pollutants results in increased abundance of [Ozone co-treated with the compound]] which results in increased expression of RGS16 mRNA (PMID 34911549)
- [Air Pollutants results in increased abundance of the compound] which results in increased expression of RGS18 mRNA (PMID 34911549)
- [Air Pollutants results in increased abundance of [Ozone co-treated with the compound]] which results in decreased expression of RGS9 mRNA (PMID 34911549)
- [Air Pollutants results in increased abundance of [Ozone co-treated with the compound]] which results in decreased expression of RHBDF1 mRNA (PMID 34911549)
- [Air Pollutants results in increased abundance of [Ozone co-treated with the compound]] which results in increased expression of RHBDL2 mRNA (PMID 34911549)
- [Air Pollutants results in increased abundance of [Ozone co-treated with the compound]] which results in decreased expression of RHBG mRNA (PMID 34911549)
- [Air Pollutants results in increased abundance of [Ozone co-treated with the compound]] which results in decreased expression of RHEBL1 mRNA (PMID 34911549)
- [Air Pollutants results in increased abundance of [Ozone co-treated with the compound]] which results in decreased expression of RHOB mRNA (PMID 34911549)
- [Air Pollutants results in increased abundance of [Ozone co-treated with the compound]] which results in increased expression of RHOD mRNA (PMID 34911549)
- [Air Pollutants results in increased abundance of [Ozone co-treated with the compound]] which results in increased expression of RHOF mRNA (PMID 34911549)
- [Air Pollutants results in increased abundance of [Ozone co-treated with the compound]] which results in decreased expression of RHOJ mRNA (PMID 34911549)
- [Air Pollutants results in increased abundance of [Ozone co-treated with the compound]] which results in increased expression of RIBC1 mRNA (PMID 34911549)
- [Air Pollutants results in increased abundance of [Ozone co-treated with the compound]] which results in decreased expression of RIC8A mRNA (PMID 34911549)
- [Air Pollutants results in increased abundance of [Ozone co-treated with the compound]] which results in increased expression of RIIAD1 mRNA (PMID 34911549)
- [Air Pollutants results in increased abundance of [Ozone co-treated with the compound]] which results in decreased expression of RIMOC1 mRNA (PMID 34911549)
- [Air Pollutants results in increased abundance of [Ozone co-treated with the compound]] which results in increased expression of RIN1 mRNA (PMID 34911549)
- [Air Pollutants results in increased abundance of the compound] which results in increased expression of RIN3 mRNA (PMID 34911549)
- [Air Pollutants results in increased abundance of [Ozone co-treated with the compound]] which results in decreased expression of RIPOR1 mRNA (PMID 34911549)
- [Air Pollutants results in increased abundance of [Ozone co-treated with the compound]] which results in decreased expression of RIPOR2 mRNA (PMID 34911549)
- [Air Pollutants results in increased abundance of [Ozone co-treated with the compound]] which results in increased expression of RMI2 mRNA (PMID 34911549)
- [Air Pollutants results in increased abundance of [Ozone co-treated with the compound]] which results in decreased expression of RNASE4 mRNA (PMID 34911549)
- [Air Pollutants results in increased abundance of [Ozone co-treated with the compound]] which results in increased expression of RNASEH2A mRNA (PMID 34911549)
- [Air Pollutants results in increased abundance of [Ozone co-treated with the compound]] which results in increased expression of RNASEH2B mRNA (PMID 34911549)

Compound: Soot (MeSH D053260)
